Specific PFKFB3 Inhibitor Memorably Ameliorates Intervertebral Disc Degeneration via Inhibiting NFKB and MAPK Signaling Pathway and Reprogramming of Energy Metabolism of Nucleus Pulposus Cells
Specific PFKFB3 Inhibitor Memorably Ameliorates Intervertebral Disc Degeneration via Inhibiting NF-κB and MAPK Signaling Pathway and Reprogramming of Energy Metabolism of Nucleus Pulposus Cells. Xiankun Cao, et al. Oxid Med Cell Longev. 2022;2022:7548145. PMC9519352, F6

Schematic representation of the molecular mechanism of the article (created with http://BioRender.com).

Text mining of the figure suggests these Mus musculus genes: Pfkfb3, mic, Apk
